An enzyme

[Reaction]
alpha-D-glucosamine 6-phosphate + H2O = D-fructose 6-phosphate + NH3

[Reactions in KEGG]
D-Glucosamine 6-phosphate + H2O <=> D-Fructose 6-phosphate + Ammonia (R00765)

[Substrates]
alpha-D-glucosamine 6-phosphate; H2O

[Products]
D-fructose 6-phosphate; NH3

[Pathways]
Amino sugar and nucleotide sugar metabolism (map00520)
Metabolic pathways (map01100)

The enzyme described above: glucosamine-6-phosphate deaminase
EC 3.5.99.6
Class: Hydrolases > Acting on carbon-nitrogen bonds, other than peptide bonds > In other compounds
Systematic name: 2-amino-2-deoxy-alpha-D-glucose-6-phosphate aminohydrolase (ketol isomerizing)
Also called: glucosaminephosphate isomerase (ambiguous); glucosamine-6-phosphate isomerase (ambiguous); phosphoglucosaminisomerase (ambiguous); glucosamine phosphate deaminase; aminodeoxyglucosephosphate isomerase (ambiguous); phosphoglucosamine isomerase (ambiguous); 2-amino-2-deoxy-D-glucose-6-phosphate aminohydrolase (ketol isomerizing)

[Comment]
The enzyme uses ring opening and isomerization of the aldose-ketose type to convert the -CH(-NH2)-CH=O group of glucosamine 6-phosphate into -C(=NH)-CH2-OH, forming 2-deoxy-2-imino-D-arabino-hexitol, which then hydrolyses to yield fructose 6-phosphate and ammonia. N-Acetyl-D-glucosamine 6-phosphate, which is not broken down, activates the enzyme.

[Orthologs]
glucosamine-6-phosphate deaminase (nagB, GNPDA, K02564): human GNPDA1, GNPDA2; E. coli nagB

[History]
EC 3.5.99.6 created 1961 as EC 5.3.1.10, transferred 2000 to EC 3.5.99.6

[References]
WOLFE JB et al. Glucosamine degradation by Escherichia coli.  III.  Isolation and studies of phosphoglucosaminisomerase. Arch Biochem Biophys 66:333-9 (1957) PMID:13403679
COMB DG and ROSEMAN S. Glucosamine metabolism. IV. Glucosamine-6-phosphate deaminase. J Biol Chem 232:807-27 (1958) PMID:13549465
PATTABIRAMAN TN and BACHHAWAT BK. Purification of glucosamine 6-phosphate deaminase from human brain. Biochim Biophys Acta 54:273-83 (1961) PMID:14484386
Liu C et al. Ring-opening mechanism revealed by crystal structures of NagB and its ES intermediate complex. J Mol Biol 379:73-81 (2008) PMID:18436239
